Androsterone
Macaca fascicularis, Comparative Toxicogenomics Database, MeSH D000738

Interactions in context:
- UGT2B33 protein results in increased glucuronidation of Androsterone (PMID 10579317)
